Reaction class: C1b-C1c:*-O1a:C1a+C1b-C1a+C1b
KEGG reaction class RC01710 (atom-type changes at the reaction centre, the different atoms and the matched atoms)

Substrate-product pairs:
- Arachidonate / 19(S)-HETE
- Valproic acid / 4-Hydroxyvalproic acid
- (1'S)-Averantin / (1'S,5'S)-5'-Hydroxyaverantin
- (1'S)-Averantin / (1'S,5'R)-5'-Hydroxyaverantin

Reactions:
- Arachidonate + [Reduced NADPH---hemoprotein reductase] + Oxygen <=> 19(S)-HETE + [Oxidized NADPH---hemoprotein reductase] + H2O (R07046)
- Valproic acid + NADPH + H+ + Oxygen <=> 4-Hydroxyvalproic acid + NADP+ + H2O (R08325)
- (1'S)-Averantin + [Reduced NADPH---hemoprotein reductase] + Oxygen <=> (1'S,5'S)-5'-Hydroxyaverantin + [Oxidized NADPH---hemoprotein reductase] + H2O (R10317)
- (1'S)-Averantin + [Reduced NADPH---hemoprotein reductase] + Oxygen <=> (1'S,5'R)-5'-Hydroxyaverantin + [Oxidized NADPH---hemoprotein reductase] + H2O (R10318)

Pathways:
- Aflatoxin biosynthesis (rn00254)
- Arachidonic acid metabolism (rn00590)
- Metabolic pathways (rn01100)
- Biosynthesis of secondary metabolites (rn01110)

Orthologs:
- cytochrome P450 family 2 subfamily E1 [EC:1.14.14.-] (K07415)
- cytochrome P450 family 2 subfamily J [EC:1.14.14.1 1.14.14.73 1.14.14.74 1.14.14.75] (K07418)
- long-chain fatty acid omega-monooxygenase [EC:1.14.14.80] (K07422)
- long-chain fatty acid omega-monooxygenase [EC:1.14.14.80] (K07425)
- averantin hydroxylase [EC:1.14.14.116] (K17645)
- cytochrome P450 family 2 subfamily A6 [EC:1.14.14.-] (K17683)
- cytochrome P450 family 2 subfamily B6 [EC:1.14.14.-] (K17709)
- cytochrome P450 family 2 subfamily C9 [EC:1.14.14.51 1.14.14.52 1.14.14.53 1.14.14.-] (K17719)
- cytochrome P450 family 2 subfamily C19 [EC:1.14.14.51 1.14.14.52 1.14.14.53 1.14.14.75 1.14.14.-] (K17721)
- cytochrome P450 family 4 subfamily F8 [EC:1.14.14.1] (K17728)
